# 1-phosphatidylinositol 3-phosphate 5-kinase

Organism: Saccharomyces cerevisiae S288C

## Reactions catalysed
1-phosphatidyl-1D-myo-inositol 4-phosphate + Adenosine triphosphate => 1-phosphatidyl-1D-myo-inositol 4,5-biphosphate + Adenosine diphosphate

## Subunits
1-phosphatidylinositol 3-phosphate 5-kinase FAB1 (FAB1, UniProt P34756), EC 2.7.1.150. The PI(3,5)P2 regulatory complex regulates both the synthesis and turnover of phosphatidylinositol 3,5-bisphosphate (PtdIns(3,5)P2). Catalyzes the phosphorylation of phosphatidylinositol 3-phosphate on the fifth hydroxyl of the myo-inositol ring, to form phosphatidylinositol 3,5-bisphosphate. Required for endocytic-vacuolar pathway and nuclear migration. The product of the reaction it catalyzes functions as an important regulator of vacuole homeostasis perhaps by controlling membrane flux to and/or from the vacuole. Hyperosmotic shock-induced increase in the levels of PtdIns(3,5)P2 requires the presence of VAC7, VAC14, and/or FIG4.
Polyphosphatidylinositol phosphatase INP52 (INP52, UniProt P50942), EC 3.1.3.-; 3.1.3.36. Dephosphorylates a number of phosphatidylinositols (PIs) like phosphatidylinositol 4,5-bisphosphate (PtdIns(4,5)P2), but also phosphatidylinositol 3-phosphate (PtdIns(3)P), phosphatidylinositol 4-phosphate (PtdIns(4)P), and phosphatidylinositol 3,5-bisphosphate (PtdIns(3,5)P2). Controls the cellular levels and subcellular distribution of phosphatidylinositol 3-phosphate and phosphatidylinositol 4,5-bisphosphate. Specifically functions within the early endocytic pathway and actin organization.
Vacuole morphology and inheritance protein 14 (VAC14, UniProt Q06708). The PI(3,5)P2 regulatory complex regulates both the synthesis and turnover of phosphatidylinositol 3,5-bisphosphate (PtdIns(3,5)P2). Regulates the synthesis of PtdIns(3,5)P2 by positive activation of FAB1 and by controlling FIG4 localization. Required for FIG4-mediated turnover of PtdIns(3,5)P2 after hyperosmotic shock. Essential for the control of trafficking of some proteins to the vacuole lumen via the multivesicular body (MVB), and for maintenance of vacuole size and acidity.